Cyanobenzene (cpd06706) in ModelSEED biochemistry

formula C7H5N, charge 0, mass 103.0; SMILES N#Cc1ccccc1; InChIKey JFDZBHWFFUWGJE-UHFFFAOYSA-N

Synonyms: Benzonitrile; Phenyl cyanide; benzenenitrile; benzonitrile; phenyl cyanide

KEGG C09814; MetaCyc CPD-15582

Consumed in:
- 2 H2O + Cyanobenzene => NH3 + Benzoate (rxn03870, EC 3.5.5.1)
- H2O + Cyanobenzene <=> Benzamide (rxn03875, EC 4.2.1.84)
- Cyanobenzene => Thiobenzamide S,S-dioxide (rxn07629)